MNXR107581: 4-aminobenzoate,NADPH:oxygen oxidoreductase (1-hydroxylating, decarboxylating)

Reaction: CO2 (MNXM13) + 4-aminophenol (MNXM1712) + NADP(+) (MNXM5) + H2O (WATER) = 2 H(+) (MNXM1) + 4-aminobenzoate (MNXM421) + O2 (MNXM735438) + NADPH (MNXM738702)
Mass and charge balanced.
Compounds:
- CO2 (MNXM13; chebi:16526), CO2, charge 0, SMILES O=C=O
- 4-aminophenol (MNXM1712; chebi:17602), C6H7NO, charge 0, SMILES NC1=CC=C(O)C=C1
- NADP(+) (MNXM5; chebi:58349), C21H25N7O17P3, charge -3, SMILES NC(=O)C1=CC=C[N+]([C@@H]2O[C@H](COP(=O)([O-])OP(=O)([O-])OC[C@H]3O[C@@H](N4C=NC5=C4N=CN=C5N)[C@H](OP(=O)([O-])[O-])[C@@H]3O)[C@@H](O)[C@H]2O)=C1
- H2O (WATER; mnx:WATER), H2O, charge 0, SMILES [H]O[H]
- H(+) (MNXM1; mnx:PROTON), H, charge 1, SMILES [H+]
- 4-aminobenzoate (MNXM421; chebi:17836), C7H6NO2, charge -1, SMILES NC1=CC=C(C(=O)[O-])C=C1
- O2 (MNXM735438; chebi:15379), O2, charge 0, SMILES O=O
- NADPH (MNXM738702; chebi:57783), C21H26N7O17P3, charge -4, SMILES NC(=O)C1=CN([C@@H]2O[C@H](COP(=O)([O-])OP(=O)([O-])OC[C@H]3O[C@@H](N4C=NC5=C4N=CN=C5N)[C@H](OP(=O)([O-])[O-])[C@@H]3O)[C@@H](O)[C@H]2O)C=CC1
EC numbers: 1.14.13.27 (4-aminobenzoate 1-monooxygenase)

The same reaction in each source database:
- KEGG R02562 (4-aminobenzoate,NADPH:oxygen oxidoreductase (1-hydroxylating, decarboxylating)): 4-Aminobenzoate + Oxygen + NADPH + H+ <=> 4-Hydroxyaniline + CO2 + NADP+ + H2O
- Rhea 11056: 4-aminobenzoate + NADPH + O2 + 2 H(+) = 4-aminophenol + CO2 + NADP(+) + H2O
- ModelSEED rxn01864 (4-aminobenzoate,NADPH:oxygen oxidoreductase (1-hydroxylating, decarboxylating); 4-aminobenzoate 1-monooxygenase; 4-aminobenzoate hydroxylase; 4-aminobenzoate monooxygenase; 4-aminobenzoate,NAD(P)H:oxygen oxidoreductase (1-hydroxylating, decarboxylating); 4-aminobenzoate,NADPH:oxygen oxidoreductase (1-hydroxylating,; R02562): NADPH + O2 + 2 H+ + ABEE = H2O + NADP + CO2 + p-Aminophenol
